Curated chemical-gene interactions, Comparative Toxicogenomics Database (part 2 of 5)
Organism: Homo sapiens

- Troglitazone inhibits the reaction [the compound promotes the reaction [PPARG protein binds to CCL2 promoter]] (PMID 20847119)
- Troglitazone inhibits the reaction [the compound results in decreased expression of CCL2 mRNA] (PMID 20847119)
- [Pioglitazone co-treated with the compound] results in decreased expression of CCN2 mRNA (PMID 20847119)
- Pioglitazone inhibits the reaction [the compound results in decreased expression of CCN2 mRNA] (PMID 20847119)
- [Rosiglitazone co-treated with the compound] results in decreased expression of CCN2 mRNA (PMID 20847119)
- [Troglitazone co-treated with the compound] results in decreased expression of CCN2 mRNA (PMID 20847119)
- Troglitazone inhibits the reaction [the compound results in decreased expression of CCN2 mRNA] (PMID 20847119)
- ginsenoside Rg1 affects the reaction [the compound affects the expression of CCNE1 protein] (PMID 15606011)
- ginsenoside Rg1 affects the reaction [the compound affects the expression of CDK2 protein] (PMID 15606011)
- [Deferoxamine co-treated with the compound] results in increased expression of CDKN1A mRNA (PMID 35690295)
- ginsenoside Rg1 affects the reaction [the compound affects the expression of CDKN1A protein] (PMID 15606011)
- MIR184 mRNA inhibits the reaction [[Deferoxamine co-treated with the compound] results in increased expression of CDKN1A mRNA] (PMID 35690295)
- Niacinamide inhibits the reaction [the compound results in increased expression of CDKN1A protein] (PMID 12782109)
- Plant Extracts inhibits the reaction [the compound results in increased expression of CDKN1A protein] (PMID 22563892)
- [Deferoxamine co-treated with the compound] results in increased expression of CDKN1B mRNA (PMID 35690295)
- [Pioglitazone co-treated with the compound] results in increased expression of CDKN1C mRNA (PMID 20847119)
- [Rosiglitazone co-treated with the compound] results in increased expression of CDKN1C mRNA (PMID 20847119)
- Rosiglitazone inhibits the reaction [the compound results in increased expression of CDKN1C mRNA] (PMID 20847119)
- the compound promotes the reaction [PPARG protein binds to CDKN1C promoter] (PMID 20847119)
- [Troglitazone co-treated with the compound] results in increased expression of CDKN1C mRNA (PMID 20847119)
- Troglitazone inhibits the reaction [the compound promotes the reaction [PPARG protein binds to CDKN1C promoter]] (PMID 20847119)
- Troglitazone inhibits the reaction [the compound results in increased expression of CDKN1C mRNA] (PMID 20847119)
- [Pioglitazone co-treated with the compound] results in decreased expression of COG8 mRNA (PMID 20847119)
- [Rosiglitazone co-treated with the compound] results in decreased expression of COG8 mRNA (PMID 20847119)
- Troglitazone inhibits the reaction [the compound results in decreased expression of COG8 mRNA] (PMID 20847119)
- U 0126 inhibits the reaction [the compound results in increased phosphorylation of CREB1 protein] (PMID 17003459)
- [Pioglitazone co-treated with the compound] results in increased expression of CRYAB mRNA (PMID 20847119)
- Pioglitazone inhibits the reaction [the compound results in increased expression of CRYAB mRNA] (PMID 20847119)
- [Rosiglitazone co-treated with the compound] results in increased expression of CRYAB mRNA (PMID 20847119)
- [Troglitazone co-treated with the compound] results in increased expression of CRYAB mRNA (PMID 20847119)
- Troglitazone inhibits the reaction [the compound results in increased expression of CRYAB mRNA] (PMID 20847119)
- CSF1 protein results in decreased susceptibility to the compound (PMID 16446085)
- [Pioglitazone co-treated with the compound] results in increased expression of CTNNB1 mRNA (PMID 20847119)
- [Rosiglitazone co-treated with the compound] results in increased expression of CTNNB1 mRNA (PMID 20847119)
- Rosiglitazone inhibits the reaction [the compound results in increased expression of CTNNB1 mRNA] (PMID 20847119)
- [Troglitazone co-treated with the compound] results in increased expression of CTNNB1 mRNA (PMID 20847119)
- Troglitazone inhibits the reaction [the compound results in increased expression of CTNNB1 mRNA] (PMID 20847119)
- Curcumin inhibits the reaction [the compound results in increased expression of CUL3 mRNA] (PMID 38272317)
- salvianolic acid B inhibits the reaction [the compound results in increased expression of CUL3 mRNA] (PMID 38272317)
- salvianolic acid B inhibits the reaction [the compound results in increased expression of CUL3 protein] (PMID 38272317)
- 1,2-bis(2-aminophenoxy)ethane N,N,N',N'-tetraacetic acid acetoxymethyl ester inhibits the reaction [the compound results in increased secretion of CXCL8 protein] (PMID 17129690)
- 1-(3,4-dihydroxyphenyl)-3-(2-methoxyphenyl)prop-2-en-1-one inhibits the reaction [the compound results in increased expression of CXCL8 mRNA] (PMID 28063877, 29111459)
- 1-(3,4-dihydroxyphenyl)-3-(2-methoxyphenyl)prop-2-en-1-one inhibits the reaction [the compound results in increased expression of CXCL8 protein] (PMID 28063877)
- 4-(3-Butoxy-4-methoxybenzyl)-2-imidazolidinone inhibits the reaction [the compound results in increased secretion of CXCL8 protein] (PMID 17129690)
- [Catechin co-treated with the compound co-treated with Hydrocortisone] results in decreased secretion of CXCL8 protein (PMID 29935159)
- [Grape Seed Extract co-treated with the compound co-treated with Hydrocortisone] results in decreased secretion of CXCL8 protein (PMID 29935159)
- LY96 protein affects the reaction [the compound results in increased expression of CXCL8 mRNA] (PMID 29111459)
- LY96 protein promotes the reaction [the compound results in increased expression of CXCL8 mRNA] (PMID 28063877)
- LY96 protein promotes the reaction [the compound results in increased expression of CXCL8 protein] (PMID 28063877)
- [the compound co-treated with Hydrocortisone] results in decreased secretion of CXCL8 protein (PMID 29935159)
- W 7 inhibits the reaction [the compound results in increased secretion of CXCL8 protein] (PMID 17129690)
- [Pioglitazone co-treated with the compound] results in increased expression of CXCR4 mRNA (PMID 20847119)
- [Rosiglitazone co-treated with the compound] results in increased expression of CXCR4 mRNA (PMID 20847119)
- Rosiglitazone inhibits the reaction [the compound results in increased expression of CXCR4 mRNA] (PMID 20847119)
- the compound promotes the reaction [PPARG protein binds to CXCR4 promoter] (PMID 20847119)
- [Troglitazone co-treated with the compound] results in increased expression of CXCR4 mRNA (PMID 20847119)
- Troglitazone inhibits the reaction [the compound promotes the reaction [PPARG protein binds to CXCR4 promoter]] (PMID 20847119)
- Troglitazone inhibits the reaction [the compound results in increased expression of CXCR4 mRNA] (PMID 20847119)
- hyperoside inhibits the reaction [the compound affects the localization of CYCS protein] (PMID 18552516)
- Acetylcysteine inhibits the reaction [the compound results in increased expression of DDIT3 protein] (PMID 24394546)
- ETFA mutant form inhibits the reaction [the compound results in increased expression of DDIT3 protein] (PMID 24394546)
- [Pioglitazone co-treated with the compound] results in increased expression of DEPP1 mRNA (PMID 20847119)
- Pioglitazone inhibits the reaction [the compound results in increased expression of DEPP1 mRNA] (PMID 20847119)
- [Rosiglitazone co-treated with the compound] results in increased expression of DEPP1 mRNA (PMID 20847119)
- [Troglitazone co-treated with the compound] results in increased expression of DEPP1 mRNA (PMID 20847119)
- Troglitazone inhibits the reaction [the compound results in increased expression of DEPP1 mRNA] (PMID 20847119)
- Pioglitazone inhibits the reaction [the compound results in increased expression of DLG1 mRNA] (PMID 20847119)
- [Rosiglitazone co-treated with the compound] results in increased expression of DLG1 mRNA (PMID 20847119)
- Rosiglitazone inhibits the reaction [the compound results in increased expression of DLG1 mRNA] (PMID 20847119)
- [Troglitazone co-treated with the compound] results in decreased expression of DLG1 mRNA (PMID 20847119)
- Troglitazone inhibits the reaction [the compound results in increased expression of DLG1 mRNA] (PMID 20847119)
- [Pioglitazone co-treated with the compound] results in decreased expression of DNAAF2 mRNA (PMID 20847119)
- Pioglitazone inhibits the reaction [the compound results in decreased expression of DNAAF2 mRNA] (PMID 20847119)
- [Rosiglitazone co-treated with the compound] results in decreased expression of DNAAF2 mRNA (PMID 20847119)
- [Troglitazone co-treated with the compound] results in decreased expression of DNAAF2 mRNA (PMID 20847119)
- Troglitazone inhibits the reaction [the compound results in decreased expression of DNAAF2 mRNA] (PMID 20847119)
- [Pioglitazone co-treated with the compound] results in increased expression of DUSP10 mRNA (PMID 20847119)
- [Rosiglitazone co-treated with the compound] results in increased expression of DUSP10 mRNA (PMID 20847119)
- Rosiglitazone inhibits the reaction [the compound results in increased expression of DUSP10 mRNA] (PMID 20847119)
- [Troglitazone co-treated with the compound] results in increased expression of DUSP10 mRNA (PMID 20847119)
- Troglitazone inhibits the reaction [the compound results in increased expression of DUSP10 mRNA] (PMID 20847119)
- [Deferoxamine co-treated with the compound] results in increased expression of EGFR mRNA (PMID 35690295)
- MIR184 mRNA inhibits the reaction [[Deferoxamine co-treated with the compound] results in increased expression of EGFR mRNA] (PMID 35690295)
- Pioglitazone inhibits the reaction [the compound results in increased expression of ERBIN mRNA] (PMID 20847119)
- Rosiglitazone inhibits the reaction [the compound results in increased expression of ERBIN mRNA] (PMID 20847119)
- [Troglitazone co-treated with the compound] results in decreased expression of ERBIN mRNA (PMID 20847119)
- Troglitazone inhibits the reaction [the compound results in increased expression of ERBIN mRNA] (PMID 20847119)
- Acetylcysteine inhibits the reaction [the compound promotes the reaction [ERN1 protein binds to TRAF2 protein]] (PMID 24394546)
- ETFA mutant form inhibits the reaction [the compound promotes the reaction [ERN1 protein binds to TRAF2 protein]] (PMID 24394546)
- the compound promotes the reaction [ERN1 protein binds to TRAF2 protein] (PMID 24394546)
- ETFA mutant form inhibits the reaction [the compound results in increased expression of NFKB1 protein] (PMID 24394546)
- pyrazolanthrone inhibits the reaction [the compound results in increased expression of ETFA protein] (PMID 24394546)
- Antineoplastic Agents, Immunological inhibits the reaction [[Deferoxamine co-treated with the compound] results in increased expression of EXO1 mRNA] (PMID 35690295)
- [Deferoxamine co-treated with the compound] results in increased expression of EXO1 mRNA (PMID 35690295)
- MIR184 mRNA inhibits the reaction [[Deferoxamine co-treated with the compound] results in increased expression of EXO1 mRNA] (PMID 35690295)
- [Pioglitazone co-treated with the compound] results in increased expression of FAM210A mRNA (PMID 20847119)
- [Rosiglitazone co-treated with the compound] results in increased expression of FAM210A mRNA (PMID 20847119)
- Rosiglitazone inhibits the reaction [the compound results in increased expression of FAM210A mRNA] (PMID 20847119)
- [Troglitazone co-treated with the compound] results in increased expression of FAM210A mRNA (PMID 20847119)
- Troglitazone inhibits the reaction [the compound results in increased expression of FAM210A mRNA] (PMID 20847119)
- [Pioglitazone co-treated with the compound] results in decreased expression of FJX1 mRNA (PMID 20847119)
- [Rosiglitazone co-treated with the compound] results in decreased expression of FJX1 mRNA (PMID 20847119)
- [Troglitazone co-treated with the compound] results in decreased expression of FJX1 mRNA (PMID 20847119)
- Troglitazone inhibits the reaction [the compound results in decreased expression of FJX1 mRNA] (PMID 20847119)
- [Linoleic Acids, Conjugated results in increased activity of GCLC protein] which results in decreased susceptibility to the compound (PMID 17092368)
- [Pioglitazone co-treated with the compound] results in increased expression of GEM mRNA (PMID 20847119)
- [Rosiglitazone co-treated with the compound] results in increased expression of GEM mRNA (PMID 20847119)
- [Troglitazone co-treated with the compound] results in increased expression of GEM mRNA (PMID 20847119)
- Troglitazone inhibits the reaction [the compound results in increased expression of GEM mRNA] (PMID 20847119)
- [Pioglitazone co-treated with the compound] results in decreased expression of GEMIN4 mRNA (PMID 20847119)
- [Rosiglitazone co-treated with the compound] results in decreased expression of GEMIN4 mRNA (PMID 20847119)
- Troglitazone inhibits the reaction [the compound results in decreased expression of GEMIN4 mRNA] (PMID 20847119)
- GJA1 protein results in decreased susceptibility to the compound (PMID 18235030)
- GJB2 protein results in decreased susceptibility to the compound (PMID 18235030)
- GPX1 protein results in increased reduction of the compound (PMID 8428933)
- GPX2 protein results in increased reduction of the compound (PMID 8428933)
- GPX4 protein results in decreased susceptibility to the compound (PMID 15496407)
- 3,4-dihydroxyphenyllactic acid inhibits the reaction [the compound results in decreased phosphorylation of GSK3B protein] (PMID 29128606)
- Quercetin inhibits the reaction [the compound results in increased activity of GSR protein] (PMID 16126241)
- GSTA2 protein polymorphism results in decreased metabolism of the compound (PMID 15128049)
- GSTA2 protein results in increased metabolism of the compound (PMID 3138230)
- GSTZ1 protein affects the metabolism of the compound (PMID 9396740)
- [Deferoxamine co-treated with the compound] results in increased expression of HIF1A mRNA (PMID 35690295)
- [HIF1A protein results in increased expression of MCL1 protein] which results in decreased susceptibility to the compound (PMID 15611089)
- MIR184 mRNA inhibits the reaction [[Deferoxamine co-treated with the compound] results in increased expression of HIF1A mRNA] (PMID 35690295)
- [Pioglitazone co-treated with the compound] results in increased expression of HILPDA mRNA (PMID 20847119)
- Pioglitazone inhibits the reaction [the compound results in increased expression of HILPDA mRNA] (PMID 20847119)
- [Rosiglitazone co-treated with the compound] results in increased expression of HILPDA mRNA (PMID 20847119)
- Rosiglitazone inhibits the reaction [the compound results in increased expression of HILPDA mRNA] (PMID 20847119)
- [Troglitazone co-treated with the compound] results in increased expression of HILPDA mRNA (PMID 20847119)
- Troglitazone inhibits the reaction [the compound results in increased expression of HILPDA mRNA] (PMID 20847119)
- 1-(3,4-dihydroxyphenyl)-3-(2-methoxyphenyl)prop-2-en-1-one inhibits the reaction [the compound promotes the reaction [HMGB1 protein binds to LY96 protein binds to TLR4 protein]] (PMID 29111459)
- 1-(3,4-dihydroxyphenyl)-3-(2-methoxyphenyl)prop-2-en-1-one inhibits the reaction [the compound promotes the reaction [LY96 protein binds to TLR4 protein binds to HMGB1 protein]] (PMID 28063877)
- the compound promotes the reaction [HMGB1 protein binds to LY96 protein binds to TLR4 protein] (PMID 29111459)
- the compound promotes the reaction [LY96 protein binds to TLR4 protein binds to HMGB1 protein] (PMID 28063877)
- [Biological Products results in increased expression of HMOX1 protein] inhibits the reaction [the compound results in increased abundance of Reactive Oxygen Species] (PMID 23266269)
- [Biological Products results in increased expression of HMOX1 protein] which results in decreased susceptibility to the compound (PMID 23266269)
- HMOX1 protein results in decreased susceptibility to the compound (PMID 15589375)
- MT2A protein promotes the reaction [the compound results in increased expression of HMOX1 mRNA] (PMID 16636651)
- Plant Extracts inhibits the reaction [the compound results in decreased expression of HMOX1 protein] (PMID 27050144)
- Quercetin inhibits the reaction [the compound results in decreased expression of HMOX1 protein] (PMID 27050144)
- rutecarpine inhibits the reaction [the compound results in decreased expression of HMOX1 protein] (PMID 28025122)
- salvianolic acid B inhibits the reaction [the compound results in decreased expression of HMOX1 protein] (PMID 38272317)
- sodium boranocarbonate inhibits the reaction [the compound results in decreased expression of HMOX1 mRNA] (PMID 30273691)
- HMOX2 protein results in decreased susceptibility to the compound (PMID 15589375)
- [Pioglitazone co-treated with the compound] results in increased expression of HNRNPDL mRNA (PMID 20847119)
- Pioglitazone inhibits the reaction [the compound results in increased expression of HNRNPDL mRNA] (PMID 20847119)
- [Rosiglitazone co-treated with the compound] results in increased expression of HNRNPDL mRNA (PMID 20847119)
- Rosiglitazone inhibits the reaction [the compound results in increased expression of HNRNPDL mRNA] (PMID 20847119)
- [Troglitazone co-treated with the compound] results in decreased expression of HNRNPDL mRNA (PMID 20847119)
- Troglitazone inhibits the reaction [the compound results in increased expression of HNRNPDL mRNA] (PMID 20847119)
- Catechin inhibits the reaction [the compound results in decreased expression of HSD11B1 mRNA] (PMID 29935159)
- Grape Seed Extract inhibits the reaction [the compound results in decreased expression of HSD11B1 mRNA] (PMID 29935159)
- [Pioglitazone co-treated with the compound] results in increased expression of HSPA1L mRNA (PMID 20847119)
- Pioglitazone inhibits the reaction [the compound results in increased expression of HSPA1L mRNA] (PMID 20847119)
- [Rosiglitazone co-treated with the compound] results in increased expression of HSPA1L mRNA (PMID 20847119)
- Rosiglitazone inhibits the reaction [the compound results in increased expression of HSPA1L mRNA] (PMID 20847119)
- [Troglitazone co-treated with the compound] results in increased expression of HSPA1L mRNA (PMID 20847119)
- Troglitazone inhibits the reaction [the compound results in increased expression of HSPA1L mRNA] (PMID 20847119)
- Antineoplastic Agents, Immunological inhibits the reaction [[Deferoxamine co-treated with the compound] results in increased expression of HSPA6 mRNA] (PMID 35690295)
- [Deferoxamine co-treated with the compound] results in increased expression of HSPA6 mRNA (PMID 35690295)
- MIR184 mRNA inhibits the reaction [[Deferoxamine co-treated with the compound] results in increased expression of HSPA6 mRNA] (PMID 35690295)
- [Deferoxamine co-treated with the compound] results in increased expression of HSPD1 mRNA (PMID 35690295)
- MIR184 mRNA inhibits the reaction [[Deferoxamine co-treated with the compound] results in increased expression of HSPD1 mRNA] (PMID 35690295)
- 1-(3,4-dihydroxyphenyl)-3-(2-methoxyphenyl)prop-2-en-1-one inhibits the reaction [the compound results in increased expression of ICAM1 mRNA] (PMID 28063877)
- LY96 protein promotes the reaction [the compound results in increased expression of ICAM1 mRNA] (PMID 28063877)
- [Pioglitazone co-treated with the compound] results in increased expression of ID2 mRNA (PMID 20847119)
- Pioglitazone inhibits the reaction [the compound results in increased expression of ID2 mRNA] (PMID 20847119)
- [Rosiglitazone co-treated with the compound] results in increased expression of ID2 mRNA (PMID 20847119)
- Rosiglitazone inhibits the reaction [the compound results in increased expression of ID2 mRNA] (PMID 20847119)
- [Troglitazone co-treated with the compound] results in increased expression of ID2 mRNA (PMID 20847119)
- Troglitazone inhibits the reaction [the compound results in increased expression of ID2 mRNA] (PMID 20847119)
- Resveratrol inhibits the reaction [the compound results in decreased activity of IDH2 protein] (PMID 25522270)
- SIRT3 mutant form inhibits the reaction [Resveratrol inhibits the reaction [the compound results in decreased activity of IDH2 protein]] (PMID 25522270)
- 1-(3,4-dihydroxyphenyl)-3-(2-methoxyphenyl)prop-2-en-1-one inhibits the reaction [the compound results in increased expression of IL1B mRNA] (PMID 28063877, 29111459)
- 1-(3,4-dihydroxyphenyl)-3-(2-methoxyphenyl)prop-2-en-1-one inhibits the reaction [the compound results in increased expression of IL1B protein] (PMID 28063877)
- 1-(3,4-dihydroxyphenyl)-3-(2-methoxyphenyl)prop-2-en-1-one inhibits the reaction [the compound results in increased secretion of IL1B protein] (PMID 29111459)
- LY96 protein affects the reaction [the compound results in increased expression of IL1B mRNA] (PMID 29111459)
- LY96 protein affects the reaction [the compound results in increased secretion of IL1B protein] (PMID 29111459)
- LY96 protein promotes the reaction [the compound results in increased expression of IL1B mRNA] (PMID 28063877)
- LY96 protein promotes the reaction [the compound results in increased expression of IL1B protein] (PMID 28063877)
- the compound inhibits the reaction [Acetaminophen inhibits the reaction [Calcimycin promotes the reaction [IL1B protein results in increased activity of PTGS2 protein]]] (PMID 15705740)
- the compound inhibits the reaction [Ibuprofen inhibits the reaction [IL1B protein results in increased activity of PTGS2 protein]] (PMID 15705740)
- the compound inhibits the reaction [Naproxen inhibits the reaction [IL1B protein results in increased activity of PTGS2 protein]] (PMID 15705740)
- the compound inhibits the reaction [rofecoxib inhibits the reaction [IL1B protein results in increased activity of PTGS2 protein]] (PMID 15705740)
- 1-(3,4-dihydroxyphenyl)-3-(2-methoxyphenyl)prop-2-en-1-one inhibits the reaction [the compound results in increased expression of IL6 mRNA] (PMID 28063877, 29111459)
- LY96 protein affects the reaction [the compound results in increased expression of IL6 mRNA] (PMID 29111459)
- LY96 protein promotes the reaction [the compound results in increased expression of IL6 mRNA] (PMID 28063877)
- Pioglitazone inhibits the reaction [the compound results in increased expression of ITGAV mRNA] (PMID 20847119)
- [Rosiglitazone co-treated with the compound] results in increased expression of ITGAV mRNA (PMID 20847119)
- Rosiglitazone inhibits the reaction [the compound results in increased expression of ITGAV mRNA] (PMID 20847119)
- Troglitazone inhibits the reaction [the compound results in increased expression of ITGAV mRNA] (PMID 20847119)
- 3,4-dihydroxyphenyllactic acid inhibits the reaction [the compound results in decreased phosphorylation of JAK2 protein] (PMID 29128606)
- Plant Extracts inhibits the reaction [the compound results in increased expression of KEAP1 protein] (PMID 27050144)
- Quercetin inhibits the reaction [the compound results in increased expression of KEAP1 protein] (PMID 27050144)
- [Pioglitazone co-treated with the compound] results in increased expression of KLF2 mRNA (PMID 20847119)
- Pioglitazone inhibits the reaction [the compound results in increased expression of KLF2 mRNA] (PMID 20847119)
- [Rosiglitazone co-treated with the compound] results in increased expression of KLF2 mRNA (PMID 20847119)
- Troglitazone inhibits the reaction [the compound results in increased expression of KLF2 mRNA] (PMID 20847119)
- [Pioglitazone co-treated with the compound] results in increased expression of LITAF mRNA (PMID 20847119)
- Pioglitazone inhibits the reaction [the compound results in increased expression of LITAF mRNA] (PMID 20847119)
- [Rosiglitazone co-treated with the compound] results in increased expression of LITAF mRNA (PMID 20847119)
- Rosiglitazone inhibits the reaction [the compound results in increased expression of LITAF mRNA] (PMID 20847119)
- Troglitazone inhibits the reaction [the compound results in increased expression of LITAF mRNA] (PMID 20847119)
- 1-(3,4-dihydroxyphenyl)-3-(2-methoxyphenyl)prop-2-en-1-one inhibits the reaction [the compound promotes the reaction [LY96 protein binds to TLR4 protein]] (PMID 28063877)
- 1-(3,4-dihydroxyphenyl)-3-(2-methoxyphenyl)prop-2-en-1-one inhibits the reaction [the compound promotes the reaction [NOX4 protein binds to LY96 protein binds to TLR4 protein]] (PMID 29111459)
- LY96 protein affects the reaction [the compound results in increased cleavage of PARP1 protein] (PMID 29111459)
- LY96 protein affects the reaction [the compound results in increased expression of NOX4 protein] (PMID 29111459)
- LY96 protein affects the reaction [the compound results in increased expression of TNF mRNA] (PMID 29111459)
- LY96 protein affects the reaction [the compound results in increased secretion of TNF protein] (PMID 29111459)
- LY96 protein promotes the reaction [the compound results in increased expression of PTGS2 mRNA] (PMID 28063877)
- LY96 protein promotes the reaction [the compound results in increased expression of VCAM1 mRNA] (PMID 28063877)
- LY96 protein promotes the reaction [the compound results in increased phosphorylation of MAPK8 protein] (PMID 28063877)
- LY96 protein promotes the reaction [the compound results in increased phosphorylation of MAPK9 protein] (PMID 28063877)
- the compound promotes the reaction [LY96 protein binds to TLR4 protein] (PMID 28063877)
- the compound promotes the reaction [NOX4 protein binds to LY96 protein binds to TLR4 protein] (PMID 29111459)
- Oleanolic Acid inhibits the reaction [the compound results in decreased expression of MAPK1 protein modified form] (PMID 20100471)
- [the compound co-treated with U 0126] results in decreased phosphorylation of MAPK1 protein (PMID 17003459)
- Oleanolic Acid inhibits the reaction [the compound results in decreased expression of MAPK3 protein modified form] (PMID 20100471)
- [the compound co-treated with U 0126] results in decreased phosphorylation of MAPK3 protein (PMID 17003459)
- [Pioglitazone co-treated with the compound] results in decreased expression of MB21D2 mRNA (PMID 20847119)
- [Rosiglitazone co-treated with the compound] results in decreased expression of MB21D2 mRNA (PMID 20847119)
- [Troglitazone co-treated with the compound] results in decreased expression of MB21D2 mRNA (PMID 20847119)
- Troglitazone inhibits the reaction [the compound results in decreased expression of MB21D2 mRNA] (PMID 20847119)
- MCL1 protein results in decreased susceptibility to the compound (PMID 15611089)
- [Deferoxamine co-treated with the compound] results in increased expression of MIR155 mRNA (PMID 35690295)
- MIR184 mRNA inhibits the reaction [[Deferoxamine co-treated with the compound] results in increased expression of MIR155 mRNA] (PMID 35690295)

Compound: tert-Butylhydroperoxide (MeSH D020122)
